MNXR205108: reaction in the MetaNetX namespace

Reaction: (6Z,9Z,12Z,15Z)-octadecatetraenoyl-CoA (MNXM1103967) + sn-glycerol 3-phosphate (MNXM66) = 1-(6Z,9Z,12Z,15Z-Octadecatetraenoyl)-Glycero-3-Phosphate (MNXM1560500) + CoA (MNXM727276)
Mass and charge balanced.
Compounds:
- (6Z,9Z,12Z,15Z)-octadecatetraenoyl-CoA (MNXM1103967; chebi:71489), C39H58N7O17P3S, charge -4, SMILES CC/C=C\C/C=C\C/C=C\C/C=C\CCCCC(=O)SCCNC(=O)CCNC(=O)[C@H](O)C(C)(C)COP(=O)([O-])OP(=O)([O-])OC[C@H]1O[C@@H](N2C=NC3=C2N=CN=C3N)[C@H](O)[C@@H]1OP(=O)([O-])[O-]
- sn-glycerol 3-phosphate (MNXM66; chebi:57597), C3H7O6P, charge -2, SMILES O=P([O-])([O-])OC[C@H](O)CO
- 1-(6Z,9Z,12Z,15Z-Octadecatetraenoyl)-Glycero-3-Phosphate (MNXM1560500; vmhM:M00457), C21H33O7P, charge -2, SMILES CCC=CCC=CCC=CCC=CCCCCC(=O)OCC(O)COP(=O)([O-])[O-]
- CoA (MNXM727276; chebi:57287), C21H32N7O16P3S, charge -4, SMILES CC(C)(COP(=O)([O-])OP(=O)([O-])OC[C@H]1O[C@@H](N2C=NC3=C2N=CN=C3N)[C@H](O)[C@@H]1OP(=O)([O-])[O-])[C@@H](O)C(=O)NCCC(=O)NCCS

The same reaction in each source database:
- VMH HMR_0523: stearidonyl coenzyme A + Glycerol 3-phosphate => Coenzyme A + 1-(6Z,9Z,12Z,15Z-Octadecatetraenoyl)-Glycero-3-Phosphate
